Slc35c1 (MGI:MGI:2443301)
GO-CAM causal activity model. Organism: Mus musculus.

Annotated activities:
- Slc35c1 has GDP-fucose transmembrane transporter activity; part of GDP-fucose import into Golgi lumen [mutant phenotype: PMID 18308723]
- Slc35c1 acts causally upstream of or within, negative effect (-) glycolipid biosynthetic process (occurs in testis) [mutant phenotype: PMID 18308723]
- Slc35c1 acts causally upstream of or within negative regulation of Notch signaling pathway [mutant phenotype: PMID 20837470]